BMP5: pathway-derived functional interactions
Reactome functional interaction network. Organism: Homo sapiens.

- BMP5 acts on [activation] ATF2, GATA-4, NKX2-5.
- BMP5 is acted on by [expression control] EP300.
- BMP5 is functionally linked, without direction, to [same complex, shared input] TGFBR2.